A drug

[Properties]
* Formula: C19H34O3
* Exact mass: 310.2508
* Mol weight: 310.47

[Efficacy]
* Insecticide, Pediculicide

Name of this drug: Methoprene (INN)
KEGG drug D08200
Also called: Zodiac [veterinary] (TN)

[Classification]
* Classification of Japanese OTC drugs > Agents for sanitation > 82 Pesticides

[Comment]
* veterinary medicine
* juvenile hormone mimic
* Same as: C14308

[Cross-references]
* CAS: 40596-69-8
* PubChem: 96024890
* ChEBI: 34839
* LigandBox: D08200
* NIKKAJI: J16.019I
